RGS7BP (Homo sapiens): relations recorded in Comparative Toxicogenomics Database
This database curates links between chemicals and genes. Its gene-to-gene pairs are inferred by rule, often only because both genes are linked to the same chemical, so the cited papers may not show a direct effect.

RGS7BP is affected by 2,2',5,5'-tetrachlorobiphenyl [PMID 36804509]; CGP 52608 [PMID 28238834]; Resveratrol [PMID 23557933]; S-(1,2-dichlorovinyl)-L-cysteine [PMID 35811015]; aflatoxin B1 [PMID 27153756]; benzo[a]pyrene [PMID 27901495, 32234424]; bisphenol A [PMID 31601247]; hydralazine [PMID 17183730]; lipopolysaccharide [PMID 35811015]; paracetamol [PMID 26690555, 33387578]; sunitinib [PMID 31533062]; valproic acid [PMID 17183730, 24935251, 29154799].
RGS7BP is in a complex with RORA.